A KEGG module

Reaction steps:
1. 2-Oxoglutarate + Enzyme N6-(lipoyl)lysine => [Dihydrolipoyllysine-residue succinyltransferase] S-succinyldihydrolipoyllysine. 2-Oxoglutarate + Thiamin diphosphate <=> 3-Carboxy-1-hydroxypropyl-ThPP + CO2 (R00621, EC 1.2.4.2); then 3-Carboxy-1-hydroxypropyl-ThPP + Enzyme N6-(lipoyl)lysine <=> [Dihydrolipoyllysine-residue succinyltransferase] S-succinyldihydrolipoyllysine + Thiamin diphosphate (R03316, EC 1.2.4.2); catalysed by 2-oxoglutarate dehydrogenase E1 component (OGDH, sucA, K00164), multifunctional 2-oxoglutarate metabolism enzyme (kgd, K01616). Genes: human OGDH, OGDHL; budding yeast KGD1; Arabidopsis AT3G55410, AT5G65750; E. coli sucA. Alternatively: 2-Oxoglutarate + Enzyme N6-(lipoyl)lysine <=> [Dihydrolipoyllysine-residue succinyltransferase] S-succinyldihydrolipoyllysine + CO2 (R01700, EC 1.2.4.2); catalysed by 2-oxoglutarate dehydrogenase E1 component (OGDH, sucA, K00164), multifunctional 2-oxoglutarate metabolism enzyme (kgd, K01616). Genes: human OGDH, OGDHL; budding yeast KGD1; Arabidopsis AT3G55410, AT5G65750; E. coli sucA.
2. [Dihydrolipoyllysine-residue succinyltransferase] S-succinyldihydrolipoyllysine => Succinyl-CoA + Enzyme N6-(dihydrolipoyl)lysine. Succinyl-CoA + Enzyme N6-(dihydrolipoyl)lysine <=> CoA + [Dihydrolipoyllysine-residue succinyltransferase] S-succinyldihydrolipoyllysine (R02570, EC 2.3.1.61); catalysed by 2-oxoglutarate dehydrogenase E2 component (dihydrolipoamide succinyltransferase) (DLST, sucB, K00658), multifunctional 2-oxoglutarate metabolism enzyme (kgd, K01616). Genes: human DLST; budding yeast KGD2; Arabidopsis AT4G26910, AT5G55070; E. coli sucB.
3. Enzyme N6-(dihydrolipoyl)lysine => Enzyme N6-(lipoyl)lysine. Enzyme N6-(dihydrolipoyl)lysine + NAD+ <=> Enzyme N6-(lipoyl)lysine + NADH + H+ (R07618, EC 1.8.1.4); catalysed by dihydrolipoyl dehydrogenase (DLD, lpd, K00382). Genes: human DLD; budding yeast LPD1; Arabidopsis mtLPD1, LPD1, mtLPD2, AT4G16155; E. coli lpd.
Alternative to steps 1-2: 2-Oxoglutarate => Succinyl-CoA. 2 Reduced ferredoxin + Succinyl-CoA + CO2 + 2 H+ <=> 2 Oxidized ferredoxin + 2-Oxoglutarate + CoA (R01197, EC 1.2.7.11, 1.2.7.3); catalysed by 2-oxoglutarate/2-oxoacid ferredoxin oxidoreductase subunit alpha (korA, oorA, K00174), 2-oxoglutarate/2-oxoacid ferredoxin oxidoreductase subunit beta (korB, oorB, K00175), 2-oxoglutarate ferredoxin oxidoreductase subunit delta (korD, oorD, K00176), 2-oxoglutarate ferredoxin oxidoreductase subunit gamma (korC, oorC, K00177).
4. Succinyl-CoA => Succinate. ATP + Succinate + CoA <=> ADP + Orthophosphate + Succinyl-CoA (R00405, EC 6.2.1.5); catalysed by succinyl-CoA synthetase alpha subunit (sucD, K01902), succinyl-CoA synthetase beta subunit (sucC, K01903). Genes: E. coli sucD, sucC. Alternatively: GTP + Succinate + CoA <=> GDP + Orthophosphate + Succinyl-CoA (R00432, EC 6.2.1.4); catalysed by succinyl-CoA synthetase alpha subunit (LSC1, K01899), succinyl-CoA synthetase beta subunit (LSC2, K01900). Genes: human SUCLG1, SUCLG2, SUCLA2; budding yeast LSC1, LSC2; Arabidopsis AT5G08300, AT5G23250, AT2G20420. Alternatively: ITP + Succinate + CoA <=> IDP + Orthophosphate + Succinyl-CoA (R00727, EC 6.2.1.4); catalysed by succinyl-CoA synthetase alpha subunit (LSC1, K01899), succinyl-CoA synthetase beta subunit (LSC2, K01900). Genes: human SUCLG1, SUCLG2, SUCLA2; budding yeast LSC1, LSC2; Arabidopsis AT5G08300, AT5G23250, AT2G20420. Alternatively: Succinyl-CoA + Acetate <=> Acetyl-CoA + Succinate (R10343, EC 2.8.3.18); catalysed by succinyl-CoA:acetate CoA-transferase (aarC, cat1, K18118).
5. Succinate => Fumarate. Quinone + Succinate <=> Hydroquinone + Fumarate (R02164, EC 1.3.5.1); catalysed by succinate dehydrogenase (ubiquinone) flavoprotein subunit (SDHA, SDH1, K00234), succinate dehydrogenase (ubiquinone) iron-sulfur subunit (SDHB, SDH2, K00235), succinate dehydrogenase (ubiquinone) cytochrome b560 subunit (SDHC, SDH3, K00236), succinate dehydrogenase (ubiquinone) membrane anchor subunit (SDHD, SDH4, K00237), succinate dehydrogenase flavoprotein subunit (sdhA, frdA, K00239), succinate dehydrogenase iron-sulfur subunit (sdhB, frdB, K00240), succinate dehydrogenase cytochrome b subunit (sdhC, frdC, K00241), succinate dehydrogenase membrane anchor subunit (sdhD, frdD, K00242), succinate dehydrogenase flavoprotein subunit (frdA, K00244), succinate dehydrogenase iron-sulfur subunit (frdB, K00245), succinate dehydrogenase subunit C (frdC, K00246), succinate dehydrogenase subunit D (frdD, K00247), succinate dehydrogenase subunit D (sdhD, frdD, K18859), succinate dehydrogenase subunit D (sdhD, frdD, K18860), succinate dehydrogenase (ubiquinone) subunit 4 (SDH4, K25801). Genes: human SDHA, SDHB, SDHC, SDHD; budding yeast SDH9, SDH1, SDH2, SDH3, SHH3, SDH4, SHH4; Arabidopsis SDH1-2, SDH1-1, SDH2-1, SDH2-2, SDH2-3, SDH3-2, SDH3-1, SDH4; E. coli sdhA, sdhB, sdhC, sdhD, frdA, frdB, frdC, frdD.
6. Fumarate => (S)-Malate. (S)-Malate <=> Fumarate + H2O (R01082, EC 4.2.1.2); catalysed by fumarate hydratase, class I (fumA, fumB, K01676), fumarate hydratase subunit alpha (fumA, K01677), fumarate hydratase subunit beta (fumB, K01678), fumarate hydratase, class II (fumC, FH, K01679). Genes: human FH; budding yeast FUM1; Arabidopsis FUM1, FUM2; E. coli fumA, fumB, fumC.
7. (S)-Malate => Oxaloacetate. (S)-Malate + NAD+ <=> Oxaloacetate + NADH + H+ (R00342, EC 1.1.1.299, 1.1.1.37); catalysed by malate dehydrogenase (mdh, K00024), malate dehydrogenase (MDH1, K00025), malate dehydrogenase (MDH2, K00026). Genes: human MDH1, MDH2; budding yeast MDH3, MDH1, MDH2; Arabidopsis c-NAD-MDH1, c-NAD-MDH2, c-NAD-MDH3, mMDH1, PMDH1, mMDH2, MDH, PMDH2; E. coli mdh. Alternatively: (S)-Malate + Quinone <=> Oxaloacetate + Hydroquinone (R00361, EC 1.1.5.4); catalysed by malate dehydrogenase (quinone) (mqo, K00116). Genes: E. coli mqo.

Required orthologs, block by block:
1. [complex of [[complex of 2-oxoglutarate dehydrogenase E1 component (OGDH, sucA, K00164) + 2-oxoglutarate dehydrogenase E2 component (dihydrolipoamide succinyltransferase) (DLST, sucB, K00658)] or multifunctional 2-oxoglutarate metabolism enzyme (kgd, K01616)] + dihydrolipoyl dehydrogenase (DLD, lpd, K00382)] or [complex of 2-oxoglutarate/2-oxoacid ferredoxin oxidoreductase subunit alpha (korA, oorA, K00174) + 2-oxoglutarate/2-oxoacid ferredoxin oxidoreductase subunit beta (korB, oorB, K00175) + optionally 2-oxoglutarate ferredoxin oxidoreductase subunit gamma (korC, oorC, K00177) + optionally 2-oxoglutarate ferredoxin oxidoreductase subunit delta (korD, oorD, K00176)]
2. [complex of succinyl-CoA synthetase alpha subunit (sucD, K01902) + succinyl-CoA synthetase beta subunit (sucC, K01903)] or [complex of succinyl-CoA synthetase alpha subunit (LSC1, K01899) + succinyl-CoA synthetase beta subunit (LSC2, K01900)] or succinyl-CoA:acetate CoA-transferase (aarC, cat1, K18118)
3. [complex of succinate dehydrogenase (ubiquinone) flavoprotein subunit (SDHA, SDH1, K00234) + succinate dehydrogenase (ubiquinone) iron-sulfur subunit (SDHB, SDH2, K00235) + succinate dehydrogenase (ubiquinone) cytochrome b560 subunit (SDHC, SDH3, K00236) + [succinate dehydrogenase (ubiquinone) membrane anchor subunit (SDHD, SDH4, K00237) or succinate dehydrogenase (ubiquinone) subunit 4 (SDH4, K25801)]] or [complex of succinate dehydrogenase flavoprotein subunit (sdhA, frdA, K00239) + succinate dehydrogenase iron-sulfur subunit (sdhB, frdB, K00240) + succinate dehydrogenase cytochrome b subunit (sdhC, frdC, K00241) + optionally [succinate dehydrogenase membrane anchor subunit (sdhD, frdD, K00242) or succinate dehydrogenase subunit D (sdhD, frdD, K18859) or succinate dehydrogenase subunit D (sdhD, frdD, K18860)]] or [complex of succinate dehydrogenase flavoprotein subunit (frdA, K00244) + succinate dehydrogenase iron-sulfur subunit (frdB, K00245) + succinate dehydrogenase subunit C (frdC, K00246) + optionally succinate dehydrogenase subunit D (frdD, K00247)]
4. fumarate hydratase, class I (fumA, fumB, K01676) or fumarate hydratase, class II (fumC, FH, K01679) or [complex of fumarate hydratase subunit alpha (fumA, K01677) + fumarate hydratase subunit beta (fumB, K01678)]
5. malate dehydrogenase (MDH2, K00026) or malate dehydrogenase (MDH1, K00025) or malate dehydrogenase (mdh, K00024) or malate dehydrogenase (quinone) (mqo, K00116)

Logical definition:
(((K00164+K00658,K01616)+K00382),(K00174+K00175-K00177-K00176)) (K01902+K01903,K01899+K01900,K18118) ((K00234+K00235+K00236+(K00237,K25801)),(K00239+K00240+K00241-(K00242,K18859,K18860)),(K00244+K00245+K00246-K00247)) (K01676,K01679,K01677+K01678) (K00026,K00025,K00024,K00116)

Organisms with the complete set:
7989 genomes: Bacteria 6830, Animals 681, Archaea 182, Fungi 165, Plants 85, Other 41, Protists 5
Including Homo sapiens (human), Mus musculus (house mouse), Drosophila melanogaster (fruit fly), Caenorhabditis elegans (nematode), Saccharomyces cerevisiae (budding yeast), Arabidopsis thaliana (thale cress), Escherichia coli K-12 MG1655, Bacillus subtilis subsp. subtilis 168

The module described above: Citrate cycle, second carbon oxidation, 2-oxoglutarate => oxaloacetate
KEGG module M00011
Class: Pathway modules > Carbohydrate metabolism > Central carbohydrate metabolism

Pathways:
Citrate cycle (TCA cycle) (map00020)
Metabolic pathways (map01100)
Carbon metabolism (map01200)
2-Oxocarboxylic acid metabolism (map01210)

Reaction modules:
RM044  2-Oxocarboxylic acid conversion to its CoA derivative
